Ortholog: growth factor receptor-bound protein 7
KEGG ortholog K23695
Symbol: GRB7

[Functional classification]
KEGG Orthology (KO) > Brite Hierarchies > Protein families: signaling and cellular processes > Domain-containing proteins not elsewhere classified
Domain-containing proteins not elsewhere classified > Src homology (SH) domain-containing proteins > Signal transducing adaptor proteins

[Genes in model organisms]
Homo sapiens (human): GRB7
Mus musculus (house mouse): Grb7
Rattus norvegicus (rat): Grb7
Danio rerio (zebrafish): grb7

[Cross-references]
GO: 0005070

[References]
Kishi T et al. Molecular cloning of human GRB-7 co-amplified with CAB1 and c-ERBB-2 in primary gastric cancer. Biochem Biophys Res Commun 232:5-9 (1997) PMID:9125150
